Thiamine diphosphate biosynthesis in Campylobacter fetus subsp. fetus (strain 82-40)

Class: Cofactor biosynthesis

Member: Phosphomethylpyrimidine synthase, gene thiC (CFF8240_0410), UniProt A0RN29, EC 4.1.99.17
  5-amino-1-(5-phospho-beta-D-ribosyl)imidazole + S-adenosyl-L-methionine = 4-amino-2-methyl-5-(phosphooxymethyl)pyrimidine + CO + 5'-deoxyadenosine + formate + L-methionine + 3 H(+) [RHEA:24840]
  Cofactors: [4Fe-4S] cluster
  Evidence for the pathway: by sequence model
